SOWAHD (Homo sapiens): relations recorded in Comparative Toxicogenomics Database

SOWAHD is affected by 4,4'-sulfonyldiphenol [PMID 34979203]; Arsenic [PMID 25304211]; Licochalcone B [PMID 33647349]; benzo[a]pyrene [PMID 26238291, 27901495]; dicrotophos [PMID 28302478]; mono(2-ethylhexyl) phthalate [PMID 36695872]; silicon dioxide [PMID 25895662]; urethane [PMID 28818685]; valproic acid [PMID 29154799].